Transcription factor: E2F4 (E2F transcription factor 4) (part 1 of 6)
Species: Homo sapiens
Database: OmniPath curated transcription factor targets

Targets, with the resources that list them (2890):
- FOXD4: HTRIdb; PMID 17531812
- KCTD16 (potassium channel tetramerization domain containing 16): HTRIdb; PMID 17531812
- COPS2: HTRIdb; PMID 17531812
- PANK4: DoRothEA, PAZAR; PMID 21247883
- MYOD1: DoRothEA, HTRIdb, PAZAR; PMID 17531812
- DDX56: HTRIdb; PMID 17531812
- SLC17A1: HTRIdb; PMID 17531812
- USP38: DoRothEA, HOCOMOCO, HTRIdb, JASPAR, PAZAR; PMID 17531812
- COL8A1: DoRothEA, HTRIdb, PAZAR; PMID 17531812
- AKR1C4 (aldo-keto reductase family 1 member C4): HTRIdb; PMID 17531812
- MYH14 (myosin heavy chain 14): HTRIdb; PMID 17531812
- RASAL2: HTRIdb; PMID 17531812
- CYB5D1: HTRIdb; PMID 17531812
- STAT4: DoRothEA, HTRIdb, PAZAR; PMID 17531812
- ARHGEF16: HTRIdb; PMID 17531812
- KCNJ3: HTRIdb; PMID 17531812
- RAB2A: DoRothEA, HTRIdb, PAZAR; PMID 17531812
- KIF18B: DoRothEA, ENCODE-proximal, PAZAR, ReMap
- CSMD2: DoRothEA, HOCOMOCO, PAZAR; PMID 21247883
- PDLIM5: DoRothEA, HTRIdb, PAZAR; PMID 17531812
- NGLY1: HTRIdb; PMID 17531812
- CYP26B1: HTRIdb; PMID 17531812
- CEP55: DoRothEA, ENCODE-proximal, PAZAR
- GRB7 (growth factor receptor bound protein 7): HTRIdb; PMID 17531812
- STAM2: HTRIdb; PMID 17531812
- AGPAT4: HTRIdb; PMID 17531812
- USP17L2: HTRIdb; PMID 17531812
- NPY4R: HTRIdb; PMID 17531812
- CEP44: DoRothEA, HTRIdb, PAZAR; PMID 17531812
- EIF4G2: DoRothEA, HTRIdb, PAZAR; PMID 17531812
- THAP8: DoRothEA, HTRIdb, PAZAR; PMID 17531812
- MYH7: HTRIdb; PMID 17531812
- PITHD1: DoRothEA, PAZAR; PMID 21247883
- SH3BP4: HTRIdb; PMID 17531812
- PNMA2: HTRIdb; PMID 17531812
- TRIP13: DoRothEA, ENCODE-proximal, HTRIdb, PAZAR, ReMap; PMID 17531812
- PHTF2: DoRothEA, HTRIdb, PAZAR; PMID 17531812
- LRRC75A: HTRIdb; PMID 17531812
- CCDC196: HTRIdb; PMID 17531812
- POU3F1 (POU class 3 homeobox 1): DoRothEA, PAZAR; PMID 21247883
- PRKAG2: DoRothEA, HTRIdb, PAZAR; PMID 17531812
- ALKBH6: DoRothEA, HTRIdb, PAZAR; PMID 17531812
- CENPK (centromere protein K): DoRothEA, HTRIdb, PAZAR; PMID 17531812
- DKK2: HTRIdb; PMID 17531812
- STPG4: HTRIdb; PMID 17531812
- ALOX12: HTRIdb; PMID 17531812
- CCDC191: HTRIdb; PMID 17531812
- TEDC1: DoRothEA, ENCODE-proximal, HTRIdb, PAZAR; PMID 17531812
- UBE2D3: HTRIdb; PMID 17531812
- EIF4A3: DoRothEA, HTRIdb, PAZAR; PMID 17531812
- RCN1: HTRIdb; PMID 17531812
- DLL1: DoRothEA, HOCOMOCO, HTRIdb, PAZAR; PMID 17531812
- TTC24 (tetratricopeptide repeat domain 24): ENCODE-proximal
- OR9K2: HTRIdb; PMID 17531812
- OR2M5: HTRIdb; PMID 17531812
- FIRRM: DoRothEA, HTRIdb, PAZAR; PMID 17531812
- ZNF813: DoRothEA, HTRIdb, PAZAR; PMID 17531812
- PTCD3: HTRIdb; PMID 17531812
- CLCNKB: DoRothEA, PAZAR; PMID 21247883
- TMX3: HTRIdb; PMID 17531812
- BLTP3A: DoRothEA, HTRIdb, PAZAR; PMID 17531812
- NOL11: ARACNe-GTEx, DoRothEA, HTRIdb, PAZAR; PMID 17531812
- ZNF567: DoRothEA, HTRIdb, PAZAR; PMID 17531812
- GREM2: HTRIdb; PMID 17531812
- RGS3: DoRothEA, HTRIdb, PAZAR; PMID 17531812
- SENP7 (SUMO specific peptidase 7): HTRIdb; PMID 17531812
- C6: HTRIdb; PMID 17531812
- OR14J1: HTRIdb; PMID 17531812
- ZNF367: DoRothEA, ENCODE-proximal, HTRIdb, PAZAR, ReMap; PMID 17531812
- RBM4B: DoRothEA, HTRIdb, PAZAR; PMID 17531812
- BUB1: DoRothEA, ENCODE-proximal, HTRIdb, PAZAR; PMID 17531812
- NUP214: DoRothEA, ENCODE-proximal, PAZAR, ReMap
- PTK2: DoRothEA, HTRIdb, PAZAR; PMID 17531812
- NHSL3: HTRIdb; PMID 17531812
- BASP1: HTRIdb; PMID 17531812
- AGO1: DoRothEA, PAZAR; PMID 21247883
- CNOT3: DoRothEA, HTRIdb, PAZAR; PMID 17531812
- SPTBN2 (spectrin beta, non-erythrocytic 2): HTRIdb; PMID 17531812
- HFM1: DoRothEA, HTRIdb, PAZAR; PMID 17531812
- POLD1: ARACNe-GTEx, CollecTRI, DoRothEA, DoRothEA-A, ENCODE-proximal, HTRIdb, PAZAR, ReMap, RegNetwork, TFactS, TRED; PMID 11799067, 17531812
- CLK4: DoRothEA, HTRIdb, PAZAR; PMID 17531812
- NECTIN1: DoRothEA, HTRIdb, PAZAR; PMID 17531812
- MPHOSPH6: DoRothEA, HTRIdb, PAZAR; PMID 17531812
- SPATA31E1: HTRIdb; PMID 17531812
- GSTCD (glutathione S-transferase C-terminal domain containing): DoRothEA, HTRIdb, JASPAR, PAZAR; PMID 17531812
- CCDC171: DoRothEA, HTRIdb, PAZAR; PMID 17531812
- TRAPPC6A: HTRIdb; PMID 17531812
- FBXL21P: HTRIdb; PMID 17531812
- ORMDL2: DoRothEA, HTRIdb, PAZAR; PMID 17531812
- OR52B4: HTRIdb; PMID 17531812
- PRPSAP1: CollecTRI, DoRothEA, DoRothEA-A, HTRIdb, PAZAR, ReMap, RegNetwork, TRED; PMID 17531812
- DIP2B (DIP2 acetate--CoA ligase B (putative)): HTRIdb; PMID 17531812
- SEC62: HTRIdb; PMID 17531812
- WDR81: DoRothEA, HOCOMOCO, HTRIdb, JASPAR, PAZAR; PMID 17531812
- COX8A (cytochrome c oxidase subunit 8A): DoRothEA, ENCODE-proximal, PAZAR
- PCDH18: HTRIdb; PMID 17531812
- LAMP1: DoRothEA, HTRIdb, PAZAR; PMID 17531812
- B4GALT5: HTRIdb; PMID 17531812
- ZP4: HTRIdb; PMID 17531812
- NEUROG2: DoRothEA, HTRIdb, PAZAR; PMID 17531812
- SMARCC1: DoRothEA, HTRIdb, PAZAR; PMID 17531812
- CHMP7: HTRIdb; PMID 17531812
- MTHFSD: DoRothEA, HTRIdb, PAZAR; PMID 17531812
- SPG7: DoRothEA, HTRIdb, PAZAR; PMID 17531812
- DNAJB11: ARACNe-GTEx, DoRothEA, HTRIdb, PAZAR; PMID 17531812
- THAP3: HTRIdb; PMID 17531812
- PSMA1: ARACNe-GTEx, DoRothEA, HTRIdb, PAZAR; PMID 17531812
- TMSB15B: HTRIdb; PMID 17531812
- PSME4: HTRIdb; PMID 17531812
- SFPQ (splicing factor proline and glutamine rich): CollecTRI, DoRothEA, DoRothEA-A, PAZAR, RegNetwork, TRED; PMID 21247883
- URI1: DoRothEA, HTRIdb, PAZAR; PMID 17531812
- EDN3: HTRIdb; PMID 17531812
- C1orf216: ARACNe-GTEx, DoRothEA, PAZAR; PMID 21247883
- CD274: DoRothEA, HTRIdb, PAZAR; PMID 17531812
- KIF23: DoRothEA, ENCODE-proximal, HTRIdb, PAZAR; PMID 17531812
- ARMC12: HTRIdb; PMID 17531812
- LRP12: DoRothEA, HTRIdb, PAZAR; PMID 17531812
- TMSB10: DoRothEA, HTRIdb, PAZAR; PMID 17531812
- ESCO2: DoRothEA, ENCODE-proximal, HTRIdb, PAZAR; PMID 17531812
- RECQL4: DoRothEA, ENCODE-proximal, ReMap
- NBPF11: HTRIdb; PMID 17531812
- SRRM1: DoRothEA, HTRIdb, PAZAR; PMID 17531812, 21247883
- CPEB3: DoRothEA, HTRIdb, PAZAR; PMID 17531812
- ATAD3C: HTRIdb; PMID 17531812
- SLC25A16: DoRothEA, HTRIdb, PAZAR; PMID 17531812
- TRIM59: DoRothEA, ENCODE-proximal, PAZAR
- S100A6: DoRothEA, HTRIdb, RegNetwork, TRED; PMID 17531812
- CSTF3: DoRothEA, ENCODE-proximal, HTRIdb, PAZAR; PMID 17531812
- S1PR4: DoRothEA, HTRIdb, PAZAR; PMID 17531812
- METTL4: DoRothEA, ENCODE-proximal, HTRIdb, ReMap; PMID 17531812
- ATP2C1: HTRIdb; PMID 17531812
- EFHC1: CollecTRI, DoRothEA, HTRI, HTRIdb; PMID 11799066
- LINC01561: HTRIdb; PMID 17531812
- H2BC13: DoRothEA, ENCODE-proximal, PAZAR
- TTC14: HTRIdb; PMID 17531812
- RAD51AP1 (RAD51 associated protein 1): DoRothEA, HTRIdb, PAZAR; PMID 17531812
- DYNLT1: DoRothEA, HTRIdb, PAZAR; PMID 17531812
- ATP5PB: HTRIdb; PMID 17531812
- CADM1: HTRIdb; PMID 17531812
- PLK4: CollecTRI, DoRothEA, DoRothEA-A, ENCODE-proximal, ExTRI, HTRIdb, NTNU.Curated, PAZAR, TRRUST; PMID 17531812, 24071582
- CMSS1 (cms1 ribosomal small subunit homolog): ARACNe-GTEx, DoRothEA, HTRIdb, PAZAR; PMID 17531812
- PDXDC1: DoRothEA, HTRIdb, PAZAR; PMID 17531812
- RMND5A: HTRIdb; PMID 17531812
- HPS6 (HPS6 biogenesis of lysosomal organelles complex 2 subunit 3): HTRIdb; PMID 17531812
- RIPK2: CollecTRI, DoRothEA, DoRothEA-A, HTRIdb, PAZAR, RegNetwork, TRED; PMID 17531812
- ANKRD40: DoRothEA, HTRIdb, PAZAR; PMID 17531812
- LRRC49: DoRothEA, ENCODE-proximal, HTRIdb, PAZAR; PMID 17531812
- PIK3R4 (phosphoinositide-3-kinase regulatory subunit 4): HTRIdb; PMID 17531812
- EAF2: HTRIdb; PMID 17531812
- LZTR1: ARACNe-GTEx, DoRothEA, ENCODE-proximal, PAZAR
- SERPINE2: HTRIdb; PMID 17531812
- PCBP1: DoRothEA, HTRIdb, PAZAR; PMID 17531812
- TMED5: HTRIdb; PMID 17531812
- RBM42: DoRothEA, HTRIdb, PAZAR; PMID 17531812
- PLRG1: HTRIdb; PMID 17531812
- BTNL3: HTRIdb; PMID 17531812
- ZNF382: DoRothEA, HTRIdb, PAZAR; PMID 17531812
- ZNF695: HTRIdb; PMID 17531812
- P4HA2: CollecTRI, DoRothEA, DoRothEA-A, HTRIdb, ORegAnno, PAZAR; PMID 17531812, 22951020
- POMT1: HTRIdb; PMID 17531812
- UBE2C: CollecTRI, DoRothEA, DoRothEA-A, ENCODE-proximal, HTRI, HTRIdb, PAZAR; PMID 17671431
- BTF3L4: HTRIdb; PMID 17531812
- TTC33: DoRothEA, ENCODE-proximal, PAZAR
- ILF3: ARACNe-GTEx, DoRothEA, HTRIdb, PAZAR; PMID 17531812
- MCHR2: HTRIdb; PMID 17531812
- FYCO1: HTRIdb; PMID 17531812
- CNOT12: HTRIdb; PMID 17531812
- ABCC5: HTRIdb; PMID 17531812
- ALG10: DoRothEA, HTRIdb, PAZAR; PMID 17531812
- DLX5: DoRothEA, HTRIdb, PAZAR; PMID 17531812
- TYSND1 (trypsin like peroxisomal matrix peptidase 1): DoRothEA, HTRIdb, PAZAR; PMID 17531812
- GPX2: ENCODE-distal
- IFIH1: HTRIdb; PMID 17531812
- PMCHL1 (pro-melanin concentrating hormone like 1 (pseudogene)): HTRIdb; PMID 17531812
- THRAP3: DoRothEA, PAZAR; PMID 21247883
- KCNJ8: HTRIdb; PMID 17531812
- SPANXA2: HTRIdb; PMID 17531812
- RPS29: DoRothEA, HTRIdb, ReMap; PMID 17531812
- PSMB2: DoRothEA, PAZAR; PMID 21247883
- ARL4C (ARF like GTPase 4C): DoRothEA, HTRIdb, PAZAR; PMID 17531812
- SOX5 (SRY-box transcription factor 5): HTRIdb; PMID 17531812
- FKBP3: DoRothEA, HTRIdb, PAZAR; PMID 17531812
- CMTR2: HTRIdb; PMID 17531812
- TXNL1: DoRothEA, HOCOMOCO, HTRIdb, JASPAR, PAZAR; PMID 17531812
- CCNL1: DoRothEA, HTRIdb, PAZAR; PMID 17531812
- SUN3: HTRIdb; PMID 17531812
- EHD3: HTRIdb; PMID 17531812
- VPS35: HTRIdb; PMID 17531812
- RPL4 (ribosomal protein L4): HTRIdb; PMID 17531812
- SPECC1: DoRothEA, HTRIdb, PAZAR; PMID 17531812
- RASSF4: DoRothEA, HTRIdb, PAZAR; PMID 17531812
- PRKAG1: HTRIdb; PMID 17531812
- SCGB1C1: HTRIdb; PMID 17531812
- SALL2: HTRIdb; PMID 17531812
- NKX2-3: HTRIdb; PMID 17531812
- CENPS: DoRothEA, ENCODE-proximal, HTRIdb, PAZAR; PMID 17531812, 21247883
- F2RL1: HTRIdb; PMID 17531812
- MRGPRF: ENCODE-distal
- ANKRD22: HTRIdb; PMID 17531812
- IMMP1L (inner mitochondrial membrane peptidase subunit 1): HTRIdb; PMID 17531812
- UQCRFS1 (ubiquinol-cytochrome c reductase, Rieske iron-sulfur polypeptide 1): DoRothEA, HTRIdb, PAZAR; PMID 17531812
- LMF1: HTRIdb; PMID 17531812
- BEX1: HTRIdb; PMID 17531812
- SPATA31D1: HTRIdb; PMID 17531812
- DDX20: DoRothEA, HTRIdb, PAZAR; PMID 17531812
- SCD5: HTRIdb; PMID 17531812
- MIS18A: DoRothEA, HTRIdb, PAZAR; PMID 17531812
- MTX2: DoRothEA, HTRIdb, PAZAR; PMID 17531812
- RANBP3L: HTRIdb; PMID 17531812
- DISP3: DoRothEA, PAZAR; PMID 21247883
- CDCA5: DoRothEA, ENCODE-proximal, HTRIdb, PAZAR, ReMap; PMID 17531812
- KPNA3: DoRothEA, HTRIdb, PAZAR; PMID 17531812
- ZNF561: HTRIdb; PMID 17531812
- OSTC: DoRothEA, HTRIdb, PAZAR; PMID 17531812
- ABCB1: HTRIdb; PMID 17531812
- TRIM58 (tripartite motif containing 58): HTRIdb; PMID 17531812
- SLC20A2: HTRIdb; PMID 17531812
- EMC1: HTRIdb; PMID 17531812
- H2AC12: DoRothEA, ENCODE-proximal, PAZAR
- MRPL18: DoRothEA, HTRIdb, PAZAR; PMID 17531812
- CA8: HTRIdb; PMID 17531812
- GABRA1: HTRIdb; PMID 17531812
- NUDT8: DoRothEA, HTRIdb, PAZAR; PMID 17531812
- SLC45A2: HTRIdb; PMID 17531812
- SS18L2: DoRothEA, HTRIdb, PAZAR; PMID 17531812
- CKAP2: DoRothEA, HTRIdb, PAZAR; PMID 17531812
- ULBP2: HTRIdb; PMID 17531812
- OAS1: HTRIdb; PMID 17531812
- ELAVL4: HTRIdb; PMID 17531812
- FOXJ2 (forkhead box J2): HTRIdb; PMID 17531812
- NUMA1: HTRIdb; PMID 17531812
- ARHGAP25: HTRIdb; PMID 17531812
- DNAJC19: DoRothEA, HTRIdb, PAZAR; PMID 17531812
- TEX10: DoRothEA, HTRIdb, PAZAR; PMID 17531812
- NPHP1: DoRothEA, HTRIdb, PAZAR; PMID 17531812
- CFAP410: DoRothEA, HTRIdb, PAZAR; PMID 17531812
- TIMCC: DoRothEA, HTRIdb, PAZAR; PMID 17531812
- KNTC1 (kinetochore associated 1): HTRIdb; PMID 17531812
- ZNF92: DoRothEA, HTRIdb, PAZAR; PMID 17531812
- RPL37 (ribosomal protein L37): DoRothEA, HTRIdb, PAZAR; PMID 17531812
- CDKN2D: DoRothEA, ENCODE-proximal, PAZAR
- RPA3: CollecTRI, DoRothEA, DoRothEA-A, HTRI, HTRIdb, RegNetwork, TRED; PMID 11799066, 17531812
- KIR2DL3: HTRIdb; PMID 17531812
- GLT8D2: HTRIdb; PMID 17531812
- RUNDC1: HTRIdb; PMID 17531812
- TK1: CollecTRI, DoRothEA, DoRothEA-A, ENCODE-proximal, HTRIdb, PAZAR, ReMap, RegNetwork, TFactS, TRED; PMID 11799067, 17531812
- TRIM28: ARACNe-GTEx, DoRothEA, ENCODE-proximal, HOCOMOCO, PAZAR
- PRKAA2: HTRIdb; PMID 17531812
- TYMS: CollecTRI, DoRothEA, DoRothEA-A, HTRI, HTRIdb, PAZAR, ReMap, RegNetwork, TRED; PMID 11799066
- SNX19 (sorting nexin 19): DoRothEA, HTRIdb, PAZAR; PMID 17531812
- PACS1: DoRothEA, HTRIdb, PAZAR; PMID 17531812
- NBPF4 (NBPF member 4): HTRIdb; PMID 17531812
- ACSF3: DoRothEA, HTRIdb, PAZAR; PMID 17531812
- RANBP6 (RAN binding protein 6): DoRothEA, HTRIdb, PAZAR; PMID 17531812
- MYBPC1: HTRIdb; PMID 17531812
- HCFC2 (host cell factor C2): DoRothEA, HTRIdb, PAZAR; PMID 17531812
- MBTPS2: HTRIdb; PMID 17531812
- RPS19: DoRothEA, HTRIdb, PAZAR; PMID 17531812
- COPS8: DoRothEA, HTRIdb, PAZAR; PMID 17531812
- PRR20A (proline rich 20A): HTRIdb; PMID 17531812
- RAPGEFL1 (Rap guanine nucleotide exchange factor like 1): HTRIdb; PMID 17531812
- XKR8 (XK related 8): DoRothEA, PAZAR; PMID 21247883
- INTS4: DoRothEA, HTRIdb, PAZAR; PMID 17531812
- EIF4EBP3: HTRIdb; PMID 17531812
- S100A13: DoRothEA, HOCOMOCO, HTRIdb, JASPAR, PAZAR; PMID 17531812
- IRGQ: HTRIdb; PMID 17531812
- HILPDA: DoRothEA, HTRIdb, PAZAR; PMID 17531812
- FAM199X (family with sequence similarity 199, X-linked): DoRothEA, HTRIdb, PAZAR; PMID 17531812
- PDK4: HTRIdb; PMID 17531812
- CTDP1: ARACNe-GTEx, DoRothEA, HTRIdb, PAZAR; PMID 17531812
- TANGO2: DoRothEA, ENCODE-proximal, PAZAR
- E2F2: CollecTRI, DoRothEA, DoRothEA-A, ENCODE-proximal, GEREDB, HTRIdb, PAZAR, ReMap, RegNetwork, TRED; PMID 15718499, 17531812, 21247883, 9149906
- TENT5B: DoRothEA, PAZAR; PMID 21247883
- BORA (BORA aurora kinase A activator): CollecTRI, DoRothEA, DoRothEA-A, ENCODE-proximal, HTRI, HTRIdb, PAZAR, ReMap; PMID 15033491, 17531812
- KBTBD6: HTRIdb; PMID 17531812
- FBXO32: HTRIdb; PMID 17531812
- RASA3: DoRothEA, HTRIdb, PAZAR; PMID 17531812
- EIF2B1: HTRIdb; PMID 17531812
- TRAF3IP3: HTRIdb; PMID 17531812
- OPA1: DoRothEA, HTRIdb, PAZAR; PMID 17531812
- MT1G: CollecTRI, DoRothEA, HTRI, HTRIdb; PMID 15735762
- SRSF10: DoRothEA, ENCODE-proximal, PAZAR; PMID 21247883
- MTCL2: HTRIdb; PMID 17531812
- NPHP4: HTRIdb; PMID 17531812
- RECQL: CollecTRI, DoRothEA, DoRothEA-A, HTRI, HTRIdb, PAZAR; PMID 11799066
- CWF19L1: DoRothEA, HTRIdb, PAZAR; PMID 17531812
- NOPCHAP1: HTRIdb; PMID 17531812
- MTUS1: DoRothEA, HTRIdb, PAZAR; PMID 17531812
- DCTN4: HTRIdb; PMID 17531812
- IGFL4: HTRIdb; PMID 17531812
- ETFB: ENCODE-distal
- ITSN1: DoRothEA, HTRIdb, PAZAR; PMID 17531812
- CCDC33: HTRIdb; PMID 17531812
- FBXO5: CollecTRI, DoRothEA, DoRothEA-A, ENCODE-proximal, ExTRI, HTRIdb, NTNU.Curated, PAZAR, ReMap, TFactS; PMID 17531812, 18439978
- CNTN6: HTRIdb; PMID 17531812
- RNF111: DoRothEA, HTRIdb, PAZAR; PMID 17531812
- GINS3: DoRothEA, HTRIdb, PAZAR; PMID 17531812
- CHRAC1: DoRothEA, HTRIdb, JASPAR, PAZAR; PMID 17531812
- OR2D3: HTRIdb; PMID 17531812
- SUPT4H1: DoRothEA, HTRIdb, RegNetwork, TRED; PMID 17531812
- VPS26B: HTRIdb; PMID 17531812
- SLC17A3 (solute carrier family 17 member 3): HTRIdb; PMID 17531812
- EBLN2: HTRIdb; PMID 17531812
- ADARB2: DoRothEA, HTRIdb, PAZAR; PMID 17531812
- LYPD1: HTRIdb; PMID 17531812
- EPC2: DoRothEA, HTRIdb, PAZAR; PMID 17531812
- SLC33A1: DoRothEA, HTRIdb, PAZAR; PMID 17531812
- ATPAF1 (ATP synthase mitochondrial F1 complex assembly factor 1): DoRothEA, HTRIdb, PAZAR; PMID 17531812
- STX11: DoRothEA, HTRIdb, PAZAR; PMID 17531812
- KDM1A: DoRothEA, PAZAR; PMID 21247883
- DEPDC1B (DEP domain containing 1B): DoRothEA, ENCODE-proximal, PAZAR, ReMap
- CDRT15: HTRIdb; PMID 17531812
- STXBP4: HTRIdb; PMID 17531812
- DCP2: DoRothEA, HTRIdb, PAZAR; PMID 17531812
- SEZ6: HTRIdb; PMID 17531812
- VPS26A: DoRothEA, HTRIdb, PAZAR; PMID 17531812
- GORASP2: DoRothEA, ENCODE-proximal, HTRIdb, PAZAR; PMID 17531812
- RMI2: DoRothEA, HTRIdb, PAZAR, ReMap; PMID 17531812
- PTTG1: DoRothEA, HTRIdb, RegNetwork, TRED; PMID 17531812
- RP1: DoRothEA, HTRIdb, ReMap; PMID 17531812
- B3GALT1: HTRIdb; PMID 17531812
- NIT1: HTRIdb; PMID 17531812
- NTAN1 (N-terminal asparagine amidase): DoRothEA, HTRIdb, PAZAR; PMID 17531812
- KIAA1549L: HTRIdb; PMID 17531812
- BEST4: HTRIdb; PMID 17531812
- KLC2: ARACNe-GTEx, DoRothEA, HTRIdb, PAZAR; PMID 17531812
- TBX3: HTRIdb; PMID 17531812
- ALG1L2: HTRIdb; PMID 17531812
- ITGB1BP2: HTRIdb; PMID 17531812
- SECISBP2L: HTRIdb; PMID 17531812
- SBK1: DoRothEA, HTRIdb, PAZAR; PMID 17531812
- ST8SIA3: HTRIdb; PMID 17531812
- CNTNAP4 (contactin associated protein family member 4): DoRothEA, HTRIdb, PAZAR; PMID 17531812
- RAD1: HTRIdb; PMID 17531812
- CDCA3: DoRothEA, ENCODE-proximal, HTRIdb, ReMap; PMID 17531812
- ZNF470: HTRIdb; PMID 17531812
- SAA1 (serum amyloid A1): HTRIdb; PMID 17531812
- PEX14: DoRothEA, PAZAR; PMID 21247883
- TRIM43: HTRIdb; PMID 17531812
- MIR22HG: HTRIdb; PMID 17531812
- POU3F4: HTRIdb; PMID 17531812
- SLC35C1: HTRIdb; PMID 17531812
- ZNF615: HTRIdb; PMID 17531812
- VRK2 (VRK serine/threonine kinase 2): DoRothEA, HTRIdb, PAZAR; PMID 17531812
- FOLH1: HTRIdb; PMID 17531812
- KIF1B: DoRothEA, PAZAR; PMID 21247883
- DDX42: HTRIdb; PMID 17531812
- LSR: DoRothEA, ENCODE-distal, PAZAR
- WDR12: HTRIdb; PMID 17531812
- MRTO4: ARACNe-GTEx, DoRothEA, PAZAR; PMID 21247883
- MGST2: HTRIdb; PMID 17531812
- AP2S1: HTRIdb; PMID 17531812
- PSMD13: ARACNe-GTEx, DoRothEA, HTRIdb, PAZAR; PMID 17531812
- CIT: DoRothEA, ENCODE-proximal, PAZAR, ReMap
- RNF144A: DoRothEA, HTRIdb, PAZAR; PMID 17531812
- OTUB2: DoRothEA, HTRIdb, PAZAR; PMID 17531812
- EXOSC8: DoRothEA, HTRIdb, PAZAR, ReMap; PMID 17531812
- PLEKHA7: HTRIdb; PMID 17531812
- SLC61A1: ARACNe-GTEx, DoRothEA, HTRIdb, PAZAR; PMID 17531812
- LARP4: HTRIdb; PMID 17531812
- TRERF1: DoRothEA, HOCOMOCO, HTRIdb, PAZAR; PMID 17531812
- FAXC: HTRIdb; PMID 17531812
- KRTAP3-1: HTRIdb; PMID 17531812
- GREM1: HTRIdb; PMID 17531812
- PCSK1N (proprotein convertase subtilisin/kexin type 1 inhibitor): CollecTRI, DoRothEA, HTRI, HTRIdb; PMID 11799066
- CDCA7: CollecTRI, DoRothEA, DoRothEA-A, ENCODE-proximal, ExTRI, HTRIdb, NTNU.Curated, PAZAR, TFactS; PMID 16580749, 17531812
- CSTF2: HTRIdb; PMID 17531812
- IL15: HTRIdb; PMID 17531812
- CCDC140: DoRothEA, HTRIdb, PAZAR; PMID 17531812
- GBP3: DoRothEA, HTRIdb, PAZAR; PMID 17531812
- NDC1: DoRothEA, HTRIdb, PAZAR; PMID 17531812
- SLC25A53: HTRIdb; PMID 17531812
- UBR5: DoRothEA, HTRIdb, PAZAR; PMID 17531812
- PPP1R7: DoRothEA, HTRIdb, PAZAR; PMID 17531812
- SLIT2: HTRIdb; PMID 17531812
- SHC3: HTRIdb; PMID 17531812
- ZBTB17: ARACNe-GTEx, DoRothEA, PAZAR; PMID 21247883
- H2AC17: CollecTRI, DoRothEA, ENCODE-proximal, HTRI, HTRIdb, PAZAR, ReMap; PMID 11799066
- MRPL35: HTRIdb; PMID 17531812
- ZUP1: HTRIdb; PMID 17531812
- MAD2L2: ARACNe-GTEx, DoRothEA, HOCOMOCO, PAZAR; PMID 21247883
- DDIAS: DoRothEA, ENCODE-proximal, HTRIdb, ReMap; PMID 17531812
- LUC7L2: ENCODE-proximal
- CASP2: DoRothEA, ENCODE-proximal, PAZAR
- ANKRD10: DoRothEA, HTRIdb, PAZAR; PMID 17531812
- NUP35: DoRothEA, HTRIdb, PAZAR; PMID 17531812
- OR10G7: HTRIdb; PMID 17531812
- ACSL1: DoRothEA, HTRIdb, PAZAR; PMID 17531812
- SSBP2 (single stranded DNA binding protein 2): DoRothEA, HTRIdb, PAZAR; PMID 17531812
- TRIM2: DoRothEA, HTRIdb, PAZAR; PMID 17531812
- TRAPPC3: DoRothEA, HOCOMOCO, PAZAR; PMID 21247883
- NSUN6: DoRothEA, HTRIdb, PAZAR; PMID 17531812
- AGAP4: HTRIdb; PMID 17531812
- CEP152 (centrosomal protein 152): DoRothEA, ENCODE-proximal, PAZAR, ReMap
- ADGRL1: HTRIdb; PMID 17531812
- ADAMTSL5: HTRIdb; PMID 17531812
- TAAR6: HTRIdb; PMID 17531812
- TEAD4: ARACNe-GTEx, DoRothEA, HOCOMOCO, HTRIdb, RegNetwork, TRED; PMID 17531812
- RTEL1: HTRIdb; PMID 17531812
- ODF1: HTRIdb; PMID 17531812
- WDR77 (WD repeat domain 77): HTRIdb; PMID 17531812
- PSMG2: DoRothEA, HTRIdb, PAZAR; PMID 17531812
- XCR1: HTRIdb; PMID 17531812
- EIF2AK3: DoRothEA, HTRIdb, PAZAR; PMID 17531812
- LTBP4: CollecTRI, DoRothEA, ExTRI, NTNU.Curated, ReMap, TRRUST; PMID 23741501
- KLF3: HTRIdb; PMID 17531812
- HSPB6: DoRothEA, HTRIdb, PAZAR; PMID 17531812
- CEP89: ENCODE-proximal, HTRIdb; PMID 17531812
- CDH3: HTRIdb; PMID 17531812
- SUCNR1: HTRIdb; PMID 17531812
- NRIP3: HTRIdb; PMID 17531812
- TRIR: ARACNe-GTEx, DoRothEA, HTRIdb, PAZAR; PMID 17531812
- PSMC3: DoRothEA, HTRIdb, PAZAR; PMID 17531812
- SKA3: HTRIdb; PMID 17531812
- EFCAB3 (EF-hand calcium binding domain 3): HTRIdb; PMID 17531812
- VPS53: HTRIdb; PMID 17531812
- CETN3: HTRIdb; PMID 17531812
- HSCB: HTRIdb; PMID 17531812
- PANK3: DoRothEA, HTRIdb, PAZAR; PMID 17531812
- DONSON: DoRothEA, ORegAnno; PMID 22951020
- ODF2L: DoRothEA, HTRIdb, PAZAR; PMID 17531812
- CBX6: DoRothEA, HTRIdb, PAZAR; PMID 17531812
- SLC25A26: HTRIdb; PMID 17531812
- CAMTA1: DoRothEA, HTRIdb, PAZAR; PMID 17531812, 21247883
- ABCB6: ARACNe-GTEx, DoRothEA, HTRIdb, ReMap; PMID 17531812
- SKI: DoRothEA, PAZAR; PMID 21247883
- SRP14: HTRIdb; PMID 17531812
- KRT18: HTRIdb; PMID 17531812
- OTUD3: DoRothEA, PAZAR; PMID 21247883
- LGALS14: HTRIdb; PMID 17531812
- PRR11: CollecTRI, DoRothEA, DoRothEA-A, HTRI, HTRIdb, PAZAR, ReMap; PMID 11799066
- MRM1: ARACNe-GTEx, DoRothEA, HTRIdb, PAZAR; PMID 17531812
- SLC4A5: HTRIdb; PMID 17531812
- ALDOA: DoRothEA, ENCODE-proximal, PAZAR, ReMap
- KHDRBS3: HTRIdb; PMID 17531812
- PSMD12: DoRothEA, HTRIdb, PAZAR; PMID 17531812
- KIR3DL3: HTRIdb; PMID 17531812
- AP1G1: HTRIdb; PMID 17531812
- BUB3: CollecTRI, DoRothEA, DoRothEA-A, HTRIdb, PAZAR, RegNetwork, TRED; PMID 17531812
- PAXBP1: DoRothEA, HTRIdb, PAZAR; PMID 17531812
- HNRNPR: DoRothEA, PAZAR; PMID 21247883
- CDRT15P3 (CDRT15 pseudogene 3): HTRIdb; PMID 17531812
- SNHG12: DoRothEA, ENCODE-proximal, PAZAR
- STAT5A: DoRothEA, ENCODE-distal, PAZAR
- ARLN: DoRothEA, HTRIdb, PAZAR; PMID 17531812
- B3GALNT2: DoRothEA, HTRIdb, PAZAR; PMID 17531812
- LPCAT1: HTRIdb; PMID 17531812
- SRM: ARACNe-GTEx, DoRothEA, PAZAR; PMID 21247883
- ELMOD2: DoRothEA, HTRIdb, PAZAR; PMID 17531812
- BHMT2: HTRIdb; PMID 17531812
- EDN1: HTRIdb; PMID 17531812
- NPTX1: HTRIdb; PMID 17531812
- RPL38: HTRIdb; PMID 17531812
- OR52E5: HTRIdb; PMID 17531812
- PREX1: DoRothEA, HTRIdb, PAZAR; PMID 17531812
- NRP2: DoRothEA, HTRIdb, PAZAR; PMID 17531812
- CFAP300: HTRIdb; PMID 17531812
- XPO7: DoRothEA, HTRIdb, PAZAR; PMID 17531812
- SCAPER: HTRIdb; PMID 17531812
- CDKN3 (cyclin dependent kinase inhibitor 3): DoRothEA, HTRIdb, PAZAR; PMID 17531812
- LLPH: ARACNe-GTEx, DoRothEA, HTRIdb, PAZAR; PMID 17531812
- BCO1: HTRIdb; PMID 17531812
- LYVE1: HTRIdb; PMID 17531812
- CNRIP1: HTRIdb; PMID 17531812
- ST7: HTRIdb; PMID 17531812
- OSBPL6: HTRIdb; PMID 17531812
- FIGNL1: DoRothEA, HTRIdb, PAZAR; PMID 17531812
- CHD9: DoRothEA, HTRIdb, PAZAR, ReMap; PMID 17531812
- RRM1: CollecTRI, DoRothEA, DoRothEA-A, ENCODE-proximal, HTRI, HTRIdb, PAZAR, RegNetwork, TRED; PMID 17531812, 17671431
- SPG11: DoRothEA, HTRIdb, PAZAR; PMID 17531812
- TERF1: DoRothEA, HTRIdb, PAZAR; PMID 17531812
- OR52E4: HTRIdb; PMID 17531812
- ING3: DoRothEA, HTRIdb, PAZAR; PMID 17531812
- NLRP4 (NLR family pyrin domain containing 4): HTRIdb; PMID 17531812
- KCTD7 (potassium channel tetramerization domain containing 7): DoRothEA, HTRIdb, PAZAR; PMID 17531812
- TPRG1L: DoRothEA, PAZAR; PMID 21247883
- ELOVL2: HTRIdb; PMID 17531812
